MNXR155361: CDP ribitol phosphoribitoltransferase 25 units with ribitol P

Reaction: 25 CDPribitol + Undecaprenyl diphospho N acetylglucosamine N acetylmannosamine glycerolphosphate = Undecaprenyl teichoic acid with ribitol + 25 CMP
Not balanced or not checked.

The same reaction in each source database:
- BiGG CRPT_25 (CDP ribitol phosphoribitoltransferase 25 units with ribitol P): 25 CMP C9H12N3O8P + 25 H+ + Undecaprenyl teichoic acid with ribitol = 25 CDPribitol + Undecaprenyl diphospho N acetylglucosamine N acetylmannosamine glycerolphosphate
